Pathway figure: PI3K-Akt-mTOR pathway and cross-talk with other signaling cascades: (Ras/Raf/MAPK and BCR-ABL)
Paper: Multiple roles and therapeutic implications of Akt signaling in cancer. Emiliano Calvo, et al. Onco Targets Ther. 2009;2:135-150. PMC2886325, F3
Text mining of the figure suggests these Homo sapiens genes: EGF, IGF1, PTEN, TSC2, TSC1, MTOR
Text mining of the figure suggests these Mus musculus genes: Egf, ras, Pten, Tsc2, Tsc1, Mtor

Caption: PI3K-Akt-mTOR pathway and cross-talk with other signaling cascades: (Ras/Raf/MAPK and BCR-ABL). PI3K-Akt and Ras/Raf/MAPK pathways are common routes that control key cellular responses. The large amount of cross-talk between these pathways is often responsible for treatment resistance.
